Transport systems of one family in the Transporter Classification Database (Putative transport proteins).

Uncharacterized protein of 1239 aas and 7 - 11 TMSs.
Example: UP of Candidatus Beckwithbacteria bacterium
Protein: AKM79848 - AKM79848.1 hypothetical protein UY43_C0001G1135 - Candidatus Beckwithbacteria bacterium GW2011_GWC1_49_16 - 9 TMS

Uncharacterized protein of 655 aas and 4 or 5 TMSs with a small hydrophilic domain N-terminal and a large hydrophilic domain C-terminal.
Example: UP of Parcubacteria group bacterium
Protein: PIR56717.1 - hypothetical protein COU72_04775, partial - Parcubacteria group bacterium CG10_big_fil_rev_8_21_14_0_10_41_35 - 4 TMS

The entry described above is The Uncharacterized Protein from Unculturable Bacteria-4 (UPUB4) Family (TC 9.B.243).